Pathway figure: SELECTIVE INDUCTION OF CALCINEURIN ACTIVITY AND SIGNALING BY OLIGOMERIC AMYLOID BETA
Paper: SELECTIVE INDUCTION OF CALCINEURIN ACTIVITY AND SIGNALING BY OLIGOMERIC AMYLOID BETA. Lindsay C. Reese, et al. Aging Cell. ;7(6):824-835. PMC2954114, Figure 9

Caption: Oligomeric Aβ intermediates increase intacellular Ca2+ levels, possibly through cell membrane destabilization (). Increased intracellular Ca2+ promoted by oligomeric Aβ induces the activity of the Ca2+/calmodulin (CaM)-dependent phosphatase calcineurin. Active calcineurin dephosphorylates/inactivates CREB, thus leading to reversible impaired synaptic plasticity and decreased memory function; through prolonged exposure to oligomeric amyloids neurons become dyshomeostatic and eventually a CaN-dependent apoptotic pathway involving dephosphorylation/activation of the pro-apoptotic BAD is allowed to progress and contributes neurodegenerative-dependent cognitive deficits.
